Organism: Arabidopsis thaliana
Category: Metabolite Pathway / Metabolic

## Reactions
1. Guanosine triphosphate + Water => Formic acid + Dihydroneopterin triphosphate + Hydrogen Ion; enzyme: GTP cyclohydrolase (AT3G07270); EC 3.5.4.16; in Cytosol
2. Dihydroneopterin triphosphate + Water => Dihydroneopterin phosphate + Hydrogen Ion + Pyrophosphate; enzyme: Nudix hydrolase 1 (NUDX1); EC 3.6.1.67; in Cytosol
3. Dihydroneopterin phosphate + Water => Phosphate + 7,8-Dihydroneopterin; enzyme: dihydroneopterin phosphate phosphatase (?); EC 3.6.1.-; in Cytosol
4. 7,8-Dihydroneopterin => Glycolaldehyde + HMDHP; enzyme: dihydroneopterin aldolase (FOLB1); EC 4.1.2.25; in Cytoplasm
5. Transport: HMDHP [Cytosol] => HMDHP [Mitochondrion]; transporter: HMDHP transporter (?)
6. Adenosine triphosphate + HMDHP => HMDHP pyrophosphate + Adenosine monophosphate + Hydrogen Ion; enzyme: HPPK-DHPS (AT1G69190); EC 2.7.6.3; in Cytosol
7. p-Aminobenzoic acid + HMDHP pyrophosphate => 7,8-Dihydropteroic acid + Pyrophosphate; enzyme: HPPK-DHPS (AT1G69190); EC 2.5.1.15; in Cytosol
8. 7,8-Dihydroneopterin => 7,8-dihydromonapterin; enzyme: dihydroneopterin aldolase (FOLB1); EC 5.1.99.-; in Cytosol
9. 7,8-dihydromonapterin => HMDHP + Glycolaldehyde; enzyme: dihydroneopterin aldolase (FOLB1); in Cytosol

## Linked pathways
Folate Biosynthesis via HMDHP; pABA Synthesis Sub-Pathway via p-Aminobenzoic acid; Purine Metabolism via Guanosine triphosphate

## Proteins
Nudix hydrolase 1 (NUDX1, Q9CA40); GTP cyclohydrolase I (AT3G07270, Q9SFV7); dihydroneopterin aldolase 1 (FOLB1, Q9SF23); dihydroneopterin phosphate phosphatase (?, Z0Z000); HMDHP transporter (?, Z0Z000); HPPK-DHPS (AT1G69190, Q1ENB6)

## Metabolites
7,8-Dihydroneopterin; 7,8-Dihydropteroic acid; 7,8-dihydromonapterin; Adenosine monophosphate; Adenosine triphosphate; Dihydroneopterin phosphate; Dihydroneopterin triphosphate; Formic acid; Glycolaldehyde; Guanosine triphosphate; HMDHP; HMDHP pyrophosphate; Hydrogen Ion; Phosphate; Pyrophosphate; Water; p-Aminobenzoic acid

## Summary
Pterin biosynthesis is a pathway located in the cytosol by which GTP becomes hydroxymethyldihydropterin (HMDHP), the pterin precursor of folate biosynthesis. Firstly, GTP cyclohydrolase (GCH) catalyzes the conversion of GTP and water to dihydroneopterin triphosphate, formic acid, and water. Secondly, nudix hydrolase from the Nudix (NUcleotide DIphosphates linked to some moiety X) protein family of phosphohydrolases uses water to eliminate a pyrophosphate from dihydroneopterin phosphate and releases a hydrogen ion in the process. However, this enzyme is non-specific for this reaction, and therefore the true dihydroneopterin triphosphate diphosphatase may yet to be found. Thirdly, dihydroneopterin phosphate phosphatase (Pase) dephosphorylates dihydroneopterin phosphate to 7,8-dihydroneopterin. This enzyme has not yet been identified in any organism, but it is possible that reaction is carried out by a nonspecific phosphatase. The fourth reaction is catalyzed by the enzyme dihydroneopterin aldolase (DHNA) whereby 7,8-dihydroneopterin is cleaved to form HMDHP and glycolaldehyde is released. The second function of DHNA is epimerizing 7,8-dihydroneopterin to form 7,8-dihydromonapterin. DHNA can also use 7,8-dihydromonapterin as a substrate to form HMDHP. HMDHP has two fates. It can either be pumped into the mitochondria by a yet to be discovered HMDHP transporter for use in folate biosynthesis, or be acted upon by cytosolic hydroxymethyldihydropterin pyrophosphokinase-dihydropteroate synthase (HPPK-DHPS). HPPK-DHPS is a bifunctional enzyme that requires magnesium as a cofactor and catalyzes consecutive steps in the pterin and folate biosynthesis pathways. The HPPK domain uses ATP to diphosphorylate HMDHP to HMDHP pyrophosphate, releasing AMP and a hydrogen ion in the process. The DHPS domain incorporates pABA, diffused out from the chloroplast, to form dihydropteroate and a diphosphate.

## References
PMID 21275646, PMID 22915736, PMID 15107504, PMID 11130712, PMID 27862469, PMID 11910074, PMID 17289662, PMID 11130713, PMID 15165863

Pathway: Pterin Biosynthesis (Folate Precursor) (SMP0012013, PW012873)